# hsa-miR-3672

Organism: Homo sapiens
Source: miRTarBase
Content: experimentally tested microRNA to target interactions; genes are those of the organism named

Weak evidence from HITS-CLIP, PMID 19536157 (14):
- ZNF850 (zinc finger protein 850)
- ZNF549 (zinc finger protein 549)
- KCNRG (potassium channel regulator)
- PHF7 (PHD finger protein 7)
- OLR1 (oxidized low density lipoprotein receptor 1)
- MOB3A (MOB kinase activator 3A)
- SIGLEC8 (sialic acid binding Ig like lectin 8)
- FGG (fibrinogen gamma chain)
- POLQ (DNA polymerase theta)
- PRKX (protein kinase cAMP-dependent X-linked catalytic subunit)
- SSX2IP (SSX family member 2 interacting protein)
- TRIM66 (tripartite motif containing 66)
- TTC39C (tetratricopeptide repeat domain 39C)
- SLFN5 (schlafen family member 5)

Weak evidence from HITS-CLIP, PMID 21572407 (1):
MED29

Weak evidence from HITS-CLIP, PMID 23313552 (39):
- UBE2D3 (ubiquitin conjugating enzyme E2 D3)
- PLA2G2C (phospholipase A2 group IIC)
- DDX19B (DEAD-box helicase 19B)
- OTUD3 (OTU deubiquitinase 3)
- PCDHB11 (protocadherin beta 11)
- CFAP97D1 (CFAP97 domain containing 1)
- MXRA7 (matrix remodeling associated 7)
- APOC3 (apolipoprotein C3)
- CAMK2N1 (calcium/calmodulin dependent protein kinase II inhibitor 1)
- PDXK (pyridoxal kinase)
- ARSB (arylsulfatase B)
- TUFT1 (tuftelin 1)
- ALDH1B1 (aldehyde dehydrogenase 1 family member B1)
- ZNF652 (zinc finger protein 652)
- UBE2B (ubiquitin conjugating enzyme E2 B)
- ZNF264 (zinc finger protein 264)
- ORC6 (origin recognition complex subunit 6)
- PHTF2 (putative homeodomain transcription factor 2)
- HERPUD2 (HERPUD family member 2)
- CTSS (cathepsin S)
- MOB1B (MOB kinase activator 1B)
- MRO (maestro)
- QPCTL (glutaminyl-peptide cyclotransferase like)
- CRNKL1 (crooked neck pre-mRNA splicing factor 1)
- MYLK3 (myosin light chain kinase 3)
- PAPOLG (poly(A) polymerase gamma)
- FBXL3 (F-box and leucine rich repeat protein 3)
- CLCC1 (chloride channel CLIC like 1)
- NUP205 (nucleoporin 205)
- AEN (apoptosis enhancing nuclease)
- RNF115 (ring finger protein 115)
- ZNF443 (zinc finger protein 443)
- AGXT2 (alanine--glyoxylate aminotransferase 2)
- DCUN1D5 (defective in cullin neddylation 1 domain containing 5)
- TRIM45 (tripartite motif containing 45)
- ATXN3 (ataxin 3)
- CDC73 (cell division cycle 73)
- P4HB (prolyl 4-hydroxylase subunit beta)
- TRAPPC2 (trafficking protein particle complex subunit 2)

Weak evidence from HITS-CLIP, PMID 23706177 (3):
- CA6 (carbonic anhydrase 6)
- OGFRL1 (opioid growth factor receptor like 1)
- TRMT9B (tRNA methyltransferase 9B (putative))

Weak evidence from HITS-CLIP, PMID 23824327 (76):
- ACTR1A (actin related protein 1A)
- AGO3 (argonaute RISC catalytic component 3)
- AK1 (adenylate kinase 1)
- BIVM (basic, immunoglobulin-like variable motif containing)
- CALCOCO2 (calcium binding and coiled-coil domain 2)
- CBS (cystathionine beta-synthase)
- CCDC142 (coiled-coil domain containing 142)
- CCDC77 (coiled-coil domain containing 77)
- CD226 (CD226 molecule)
- CD82 (CD82 molecule)
- COX18 (cytochrome c oxidase assembly factor COX18)
- CPE (carboxypeptidase E)
- DDX53 (DEAD-box helicase 53)
- DEFB105A (defensin beta 105A)
- DEFB105B (defensin beta 105B)
- EMCN (endomucin)
- FASTKD4 (FASTK mitochondrial RNA regulator 4)
- FBXL2 (F-box and leucine rich repeat protein 2)
- FUT6 (fucosyltransferase 6)
- GDE1 (glycerophosphodiester phosphodiesterase 1)
- GMCL1 (germ cell-less 1, spermatogenesis associated)
- ICOSLG (inducible T cell costimulator ligand)
- IMPA2 (inositol monophosphatase 2)
- ISCA2 (iron-sulfur cluster assembly 2)
- KBTBD6 (kelch repeat and BTB domain containing 6)
- KIN (Kin17 DNA and RNA binding protein)
- KLF2 (KLF transcription factor 2)
- KLLN (killin, p53 regulated DNA replication inhibitor)
- KNSTRN (kinetochore localized astrin (SPAG5) binding protein)
- LEAP2 (liver enriched antimicrobial peptide 2)
- LPP (LIM domain containing preferred translocation partner in lipoma)
- MAP2K2 (mitogen-activated protein kinase kinase 2)
- MAPK14 (mitogen-activated protein kinase 14)
- MBD1 (methyl-CpG binding domain protein 1)
- MCCC2 (methylcrotonyl-CoA carboxylase subunit 2)
- MTMR10 (myotubularin related protein 10)
- MTO1 (mitochondrial tRNA translation optimization 1)
- NFKBID (NFKB inhibitor delta)
- NIFK (nucleolar protein interacting with the FHA domain of MKI67)
- NKAPL (NFKB activating protein like)
- NT5DC3 (5'-nucleotidase domain containing 3)
- NUP42 (nucleoporin 42)
- PAN2 (poly(A) specific ribonuclease subunit PAN2)
- PCYOX1 (prenylcysteine oxidase 1)
- PDE4C (phosphodiesterase 4C)
- PGPEP1 (pyroglutamyl-peptidase I)
- PIWIL1 (piwi like RNA-mediated gene silencing 1)
- PLAAT3 (phospholipase A and acyltransferase 3)
- PLEKHM3 (pleckstrin homology domain containing M3)
- POFUT2 (protein O-fucosyltransferase 2)
- PXMP4 (peroxisomal membrane protein 4)
- RAB27A (RAB27A, member RAS oncogene family)
- RAD51 (RAD51 recombinase)
- RANGAP1 (Ran GTPase activating protein 1)
- RBBP4 (RB binding protein 4, chromatin remodeling factor)
- RPS6KA3 (ribosomal protein S6 kinase A3)
- RSKR (ribosomal protein S6 kinase related)
- RTTN (rotatin)
- SERPING1 (serpin family G member 1)
- SH2D4A (SH2 domain containing 4A)
- SLC10A6 (solute carrier family 10 member 6)
- SLC16A1 (solute carrier family 16 member 1)
- SLC35E1 (solute carrier family 35 member E1)
- SLC35E2A (solute carrier family 35 member E2A (pseudogene))
- SNAP29 (synaptosome associated protein 29)
- SPTLC2 (serine palmitoyltransferase long chain base subunit 2)
- SRFBP1 (serum response factor binding protein 1)
- STRN3 (striatin 3)
- TRPM7 (transient receptor potential cation channel subfamily M member 7)
- UBE2G2 (ubiquitin conjugating enzyme E2 G2)
- YARS2 (tyrosyl-tRNA synthetase 2)
- YIPF4 (Yip1 domain family member 4)
- ZNF285 (zinc finger protein 285)
- ZNF419 (zinc finger protein 419)
- ZNF486 (zinc finger protein 486)
- ZNF845 (zinc finger protein 845)

Weak evidence from HITS-CLIP, PMID 24906430 (3):
- ABCF3 (ATP binding cassette subfamily F member 3)
- SPRYD4 (SPRY domain containing 4)
- ANGPT4 (angiopoietin 4)

Weak evidence from HITS-CLIP, PMID 27418678 (66):
SCIN, SNAP47, LAX1, ARHGAP26, FADS1, FRMD4B, SACK1D, PTPN2, TAOK1, SLC4A1, SF3A1, SEMA3E, LONP2, TTLL12, C6orf132, SMIM7, AP1S1, EHD3, LSM10, APP, NUP62, POTED, OSTM1, MRPS23, LINC01551,
AS3MT, CRPPA, C5orf24, ACP3, LETMD1, ZNF417, CCR4, TKFC, KDSR, WDR82, POLR2D, CNTLN, TTL, SMAGP, TIMM50, DENND4C, TRMT2B, OR7D2, MOG, SRCAP, PIGX, FAXC, CTSB, C2orf15, VSNL1,
BTBD19, MCM4, ZNF554, TRIM38, SYAP1, ABL2, LYRM4, EXOC3-AS1, ASB8, OS9, CCP110, PTPN14, PRRT3, KCNK6, COA7, VSTM4

Weak evidence from HITS-CLIP, PMID 28735896 (1):
- UQCRFS1 (ubiquinol-cytochrome c reductase, Rieske iron-sulfur polypeptide 1)

Weak evidence from PAR-CLIP, PMID 20371350 (6):
CHCHD4 CKAP2L DCAF10 ERBIN NBPF12 RABGEF1

Weak evidence from PAR-CLIP, PMID 21572407 (14):
NUFIP2 FLVCR1 CXCL10 SACK1F AKR7A2 AHCYL2 COLEC10 CSTF2T ZNF331 EIF3H F2RL2 GFPT1 GAPVD1 CC2D2A

Weak evidence from PAR-CLIP, PMID 22012620 (2):
- CCSER2 (coiled-coil serine rich protein 2)
- CSTF1 (cleavage stimulation factor subunit 1)

Weak evidence from PAR-CLIP, PMID 22100165 (19):
- ALG13 (ALG13 UDP-N-acetylglucosaminyltransferase subunit)
- SAMD9L (sterile alpha motif domain containing 9 like)
- POLI (DNA polymerase iota)
- TMPRSS15 (transmembrane serine protease 15)
- PLEKHG4B (pleckstrin homology and RhoGEF domain containing G4B)
- IFFO1 (intermediate filament family orphan 1)
- SLC7A6OS (solute carrier family 7 member 6 opposite strand)
- KLHL11 (kelch like family member 11)
- FKBP1A (FKBP prolyl isomerase 1A)
- SANBR (SANT and BTB domain regulator of CSR)
- H2BC8 (H2B clustered histone 8)
- RPL12 (ribosomal protein L12)
- SLC60A2 (solute carrier family 60 member 2)
- METRN (meteorin, glial cell differentiation regulator)
- ZNF562 (zinc finger protein 562)
- PDE6D (phosphodiesterase 6D)
- RAB3GAP1 (RAB3 GTPase activating protein catalytic subunit 1)
- FZD5 (frizzled class receptor 5)
- SEPHS1 (selenophosphate synthetase 1)

Weak evidence from PAR-CLIP, PMID 22291592 (2):
- NBEAL1 (neurobeachin like 1)
- TMEM245 (transmembrane protein 245)

Weak evidence from PAR-CLIP, PMID 23446348 (12):
ARID2, BLOC1S3, CNTN4, FBXO27, LYPD6, PABPN1, PRKAR2A, STMP1, TMED7, UGDH, ZNF431, ZNF573

Weak evidence from PAR-CLIP, PMID 23592263 (21):
CCND2, DCAF7, DCTN4, FRMD8, GABRB1, GSPT1, H2AC12, HEATR3, HLA-A, HLA-C, JOSD1, LZIC, MSMO1, OSBPL2, POLR3E, SFXN4, SLFN12L, TBC1D19, TCEA3, TMEM170B, ZFX

Weak evidence from PAR-CLIP, PMID 24398324 (1):
PLCG1

Weak evidence from PAR-CLIP, PMID 26701625 (7):
CD302 EGR3 LINC01556 LY75 LY75-CD302 MRPL4 RPL41

Weak evidence from PAR-CLIP, PMID 27292025 (37):
CARD8 CDKN1A CNBP COL9A2 CSE1L FBXO47 FOXL2NB GNL3L HTR5A-AS1 IBA57 IRAK2 KCNN3 KLF10 MBD3 MRPL51 NFIB PDE7A PGAP1 PRXL2C RASSF9 RPL18A RRP15 SMTNL2 SOCS5 SPC24
ST8SIA3 TMEM154 TMT1A TSPEAR-AS2 USP6NL VHL ZDHHC15 ZMAT2 ZNF157 ZNF487 ZNF490 ZNF716
